ydfO
Bacillus subtilis 168, DBTBS 4.1

Genes
Genes Synonyms Direction Genome position Function COG ID
ydfO mhqO + 597114..598052 COG0346E

Operon evidence: ND
Reference:

Promoters

Binding factor Regulation Location Absolute position Binding seq.(cis-element) Experimental evidence
SigB Promoter -45:+5 596815..596864 AAGACACCGTTTCGTTTTATGAAAACAGGGGAGAACAATTTAAGAGAGAT Price CW, et al. (2001): RACE-PCR DB

Terminator

No Data
